MNXR113472: reaction in the MetaNetX namespace

Reaction: H(+) (MNXM1) + cis-2-chloro-4-carboxymethylenebut-2-en-1,4-olide (MNXM732937) + chloride (MNXM735978) = 2-(2,4-dichloro-5-oxo-2,5-dihydrofuryl)acetate (MNXM4268)
Mass and charge balanced.
Compounds:
- H(+) (MNXM1; mnx:PROTON), H, charge 1, SMILES [H+]
- cis-2-chloro-4-carboxymethylenebut-2-en-1,4-olide (MNXM732937; chebi:57681), C6H2ClO4, charge -1, SMILES O=C([O-])/C=C1\C=C(Cl)C(=O)O1
- chloride (MNXM735978; chebi:17996), Cl, charge -1, SMILES [Cl-]
- 2-(2,4-dichloro-5-oxo-2,5-dihydrofuryl)acetate (MNXM4268; chebi:57641), C6H3Cl2O4, charge -1, SMILES O=C([O-])CC1(Cl)C=C(Cl)C(=O)O1

The same reaction in each source database:
- KEGG R10097: 2,4-Dichloro-2,5-dihydro-5-oxofuran-2-acetate <=> cis-2-Chloro-4-carboxymethylenebut-2-en-1,4-olide + Hydrochloric acid
- MetaCyc RXN-16227: 2,4-dichloro-2,5-dihydro-5-oxofuran-2-acetate => 2-chloro-trans-dienelactone + chloride + H+
- ModelSEED rxn46341: 3,5-Dichloro-2,5-dihydro-2-oxofuran-5-acetate = H+ + Cl- + trans-2-Chlorodienelactone
